Organism: Schizosaccharomyces pombe
Source: Gene Ontology annotations (PomBase)

Targets (153):
- SPOM_SPAC1039.02 (SPAC1039.02), phosphoprotein phosphatase: target of RNA polymerase II cis-regulatory region sequence-specific DNA binding, high-throughput direct assay, PMID 40015273
- pma1 (SPAC1071.10c), P3-type proton ATPase Pma1: target of RNA polymerase II cis-regulatory region sequence-specific DNA binding, high-throughput direct assay, PMID 40015273
- igo1 (SPAC10F6.16), serine/threonine protein phosphatase inhibitor Igo1: target of RNA polymerase II cis-regulatory region sequence-specific DNA binding, high-throughput direct assay, PMID 40015273
- ppk1 (SPAC110.01), serine/threonine protein kinase Ppk1: target of RNA polymerase II cis-regulatory region sequence-specific DNA binding, high-throughput direct assay, PMID 40015273
- SPOM_SPAC110.06 (SPAC110.06), uncharacterized protein: target of RNA polymerase II cis-regulatory region sequence-specific DNA binding, high-throughput direct assay, PMID 40015273
- gld1 (SPAC13F5.03c), glycerol dehydrogenase Gld1: target of RNA polymerase II cis-regulatory region sequence-specific DNA binding, high-throughput direct assay, PMID 40015273
- SPOM_SPAC16A10.01 (SPAC16A10.01), uncharacterized protein: target of RNA polymerase II cis-regulatory region sequence-specific DNA binding, high-throughput direct assay, PMID 40015273
- SPOM_SPAC17A2.10C (SPAC17A2.10c), uncharacterized protein: target of RNA polymerase II cis-regulatory region sequence-specific DNA binding, high-throughput direct assay, PMID 40015273
- SPOM_SPAC17A2.11 (SPAC17A2.11), uncharacterized protein: target of RNA polymerase II cis-regulatory region sequence-specific DNA binding, high-throughput direct assay, PMID 40015273
- rrp1 (SPAC17A2.12), ATP-dependent DNA helicase: target of RNA polymerase II cis-regulatory region sequence-specific DNA binding, high-throughput direct assay, PMID 40015273
- plb1 (SPAC1A6.04c), lysophospholipase 1: target of RNA polymerase II cis-regulatory region sequence-specific DNA binding, high-throughput direct assay, PMID 40015273
- SPOM_SPAC1A6.11 (SPAC1A6.11), uncharacterized protein: target of RNA polymerase II cis-regulatory region sequence-specific DNA binding, high-throughput direct assay, PMID 40015273
- ght3 (SPAC1F8.01), plasma membrane gluconate:proton symporter Ght3: target of RNA polymerase II cis-regulatory region sequence-specific DNA binding, high-throughput direct assay, PMID 40015273
- SPOM_SPAC22F8.03C (SPAC22F8.03c), uncharacterized protein: target of RNA polymerase II cis-regulatory region sequence-specific DNA binding, high-throughput direct assay, PMID 40015273
- SPOM_SPAC22F8.05 (SPAC22F8.05), alpha,alpha-trehalose-phosphate synthase: target of RNA polymerase II cis-regulatory region sequence-specific DNA binding, high-throughput direct assay, PMID 40015273
- ddr48 (SPAC23H3.15c), protein Ddr48: target of RNA polymerase II cis-regulatory region sequence-specific DNA binding, high-throughput direct assay, PMID 40015273
- SPOM_SPAC24H6.13 (SPAC24H6.13), Ca(2+) transporter: target of RNA polymerase II cis-regulatory region sequence-specific DNA binding, high-throughput direct assay, PMID 40015273
- SPOM_SPAC25B8.12C (SPAC25B8.12c), nucleotide-sugar phosphatase: target of RNA polymerase II cis-regulatory region sequence-specific DNA binding, high-throughput direct assay, PMID 40015273
- SPOM_SPAC26F1.11 (SPAC26F1.11), uncharacterized protein: target of RNA polymerase II cis-regulatory region sequence-specific DNA binding, high-throughput direct assay, PMID 40015273
- SPOM_SPAC26H5.09C (SPAC26H5.09c), gfo/idh/mocA family oxidoreductase: target of RNA polymerase II cis-regulatory region sequence-specific DNA binding, high-throughput direct assay, PMID 40015273
- SPOM_SPAC27D7.11C (SPAC27D7.11c), But2 family protein: target of RNA polymerase II cis-regulatory region sequence-specific DNA binding, high-throughput direct assay, PMID 40015273
- SPOM_SPAC27E2.11C (SPAC27E2.11c), Schizosaccharomyces specific protein: target of RNA polymerase II cis-regulatory region sequence-specific DNA binding, high-throughput direct assay, PMID 40015273
- mug108 (SPAC29A4.12c), protein mug108: target of RNA polymerase II cis-regulatory region sequence-specific DNA binding, high-throughput direct assay, PMID 40015273
- SPOM_SPAC29A4.22 (SPAC29A4.22), uncharacterized protein: target of RNA polymerase II cis-regulatory region sequence-specific DNA binding, high-throughput direct assay, PMID 40015273
- SPOM_SPAC2F3.07C (SPAC2F3.07c), uncharacterized protein: target of RNA polymerase II cis-regulatory region sequence-specific DNA binding, high-throughput direct assay, PMID 40015273
- sut1 (SPAC2F3.08), plasma membrane sucrose/maltose:proton symporter Sut1: target of RNA polymerase II cis-regulatory region sequence-specific DNA binding, high-throughput direct assay, PMID 40015273
- eta2 (SPAC31G5.10), RNA polymerase I termination factor, Myb family Eta2: target of RNA polymerase II cis-regulatory region sequence-specific DNA binding, high-throughput direct assay, PMID 40015273
- dbl4 (SPAC328.02), ubiquitin-protein ligase: target of RNA polymerase II cis-regulatory region sequence-specific DNA binding, high-throughput direct assay, PMID 40015273
- tps1 (SPAC328.03), alpha,alpha-trehalose-phosphate synthase (UDP-forming): target of RNA polymerase II cis-regulatory region sequence-specific DNA binding, high-throughput direct assay, PMID 40015273
- SPOM_SPAC32A11.02C (SPAC32A11.02c), uncharacterized protein: target of RNA polymerase II cis-regulatory region sequence-specific DNA binding, high-throughput direct assay, PMID 40015273
- rds1 (SPAC343.12), protein rds1: target of RNA polymerase II cis-regulatory region sequence-specific DNA binding, high-throughput direct assay, PMID 40015273
- SPOM_SPAC343.20 (SPAC343.20), uncharacterized protein: target of RNA polymerase II cis-regulatory region sequence-specific DNA binding, high-throughput direct assay, PMID 40015273
- nde1 (SPAC3A11.07), NADH dehydrogenase: target of RNA polymerase II cis-regulatory region sequence-specific DNA binding, high-throughput direct assay, PMID 40015273
- hxk2 (SPAC4F8.07c), hexokinase 2: target of RNA polymerase II cis-regulatory region sequence-specific DNA binding, high-throughput direct assay, PMID 40015273
- mug114 (SPAC4F8.08), protein mug114: target of RNA polymerase II cis-regulatory region sequence-specific DNA binding, high-throughput direct assay, PMID 40015273
- puf5 (SPAC4G8.03c), pumilio family RNA-binding protein Puf5: target of RNA polymerase II cis-regulatory region sequence-specific DNA binding, high-throughput direct assay, PMID 40015273
- mug115 (SPAC56F8.14c), protein mug115: target of RNA polymerase II cis-regulatory region sequence-specific DNA binding, high-throughput direct assay, PMID 40015273
- SPOM_SPAC56F8.15 (SPAC56F8.15), uncharacterized protein: target of RNA polymerase II cis-regulatory region sequence-specific DNA binding, high-throughput direct assay, PMID 40015273
- acp2 (SPAC631.01c), F-actin-capping protein beta subunit acp2: target of RNA polymerase II cis-regulatory region sequence-specific DNA binding, high-throughput direct assay, PMID 40015273
- bdf2 (SPAC631.02), bromodomain-containing protein: target of RNA polymerase II cis-regulatory region sequence-specific DNA binding, high-throughput direct assay, PMID 40015273
- pvg1 (SPAC8F11.10c), Golgi pyruvyl transferase Pvg1: target of RNA polymerase II cis-regulatory region sequence-specific DNA binding, high-throughput direct assay, PMID 40015273
- atd1 (SPAC9E9.09c), aldehyde dehydrogenase: target of RNA polymerase II cis-regulatory region sequence-specific DNA binding, high-throughput direct assay, PMID 40015273
- SPOM_SPACUNK4.15 (SPACUNK4.15), 2',3'-cyclic-nucleotide 3'-phosphodiesterase: target of RNA polymerase II cis-regulatory region sequence-specific DNA binding, high-throughput direct assay, PMID 40015273
- mug153 (SPACUNK4.19), protein mug153: target of RNA polymerase II cis-regulatory region sequence-specific DNA binding, high-throughput direct assay, PMID 40015273
- pfl2 (SPAPB15E9.01c), protein Pfl2: target of RNA polymerase II cis-regulatory region sequence-specific DNA binding, high-throughput direct assay, PMID 40015273
- SPOM_SPAPB15E9.06 (SPAPB15E9.06), uncharacterized protein: target of RNA polymerase II cis-regulatory region sequence-specific DNA binding, high-throughput direct assay, PMID 40015273
- pmc1 (SPAPB2B4.04c), P2 type calcium transporting P-type ATPase Pmc1: target of RNA polymerase II cis-regulatory region sequence-specific DNA binding, high-throughput direct assay, PMID 40015273
- rpn502 (SPAPB8E5.02c), 19S proteasome regulatory subunit Rpn502: target of RNA polymerase II cis-regulatory region sequence-specific DNA binding, high-throughput direct assay, PMID 40015273
- mae1 (SPAPB8E5.03), plasma membrane malate/succinate:proton symporter Mae1: target of RNA polymerase II cis-regulatory region sequence-specific DNA binding, high-throughput direct assay, PMID 40015273
- sro1 (SPBC1347.11), protein sro1: target of RNA polymerase II cis-regulatory region sequence-specific DNA binding, high-throughput direct assay, PMID 40015273
- SPOM_SPBC1347.14C (SPBC1347.14c), uncharacterized protein: target of RNA polymerase II cis-regulatory region sequence-specific DNA binding, high-throughput direct assay, PMID 40015273
- gsf1 (SPBC15D4.02), protein gsf1: target of RNA polymerase II cis-regulatory region sequence-specific DNA binding, high-throughput direct assay, PMID 40015273
- ght4 (SPBC1683.08), hexose transporter Ght4: target of RNA polymerase II cis-regulatory region sequence-specific DNA binding, high-throughput direct assay, PMID 40015273
- fhn1 (SPBC1685.13), eisosome assembly protein Fhn1: target of RNA polymerase II cis-regulatory region sequence-specific DNA binding, high-throughput direct assay, PMID 40015273
- SPOM_SPBC1685.17 (SPBC1685.17), uncharacterized protein: target of RNA polymerase II cis-regulatory region sequence-specific DNA binding, high-throughput direct assay, PMID 40015273
- atf1 (SPBC29B5.01), Atf-CREB family transcription factor Atf1: target of RNA polymerase II cis-regulatory region sequence-specific DNA binding, high-throughput direct assay, PMID 40015273
- SPOM_SPBC31A8.02 (SPBC31A8.02), pseudo: target of RNA polymerase II cis-regulatory region sequence-specific DNA binding, high-throughput direct assay, PMID 40015273
- tdh1 (SPBC32F12.11), glyceraldehyde-3-phosphate dehydrogenase Tdh1: target of RNA polymerase II cis-regulatory region sequence-specific DNA binding, high-throughput direct assay, PMID 40015273
- nep2 (SPBC32H8.02c), NEDD8 protease Nep2: target of RNA polymerase II cis-regulatory region sequence-specific DNA binding, high-throughput direct assay, PMID 40015273
- SPOM_SPBC32H8.15 (SPBC32H8.15), uncharacterized protein: target of RNA polymerase II cis-regulatory region sequence-specific DNA binding, high-throughput direct assay, PMID 40015273
- SPOM_SPBC36.02C (SPBC36.02c), spermidine family transporter: target of RNA polymerase II cis-regulatory region sequence-specific DNA binding, high-throughput direct assay, PMID 40015273
- but2 (SPBC3D6.02), But2 family protein But2: target of RNA polymerase II cis-regulatory region sequence-specific DNA binding, high-throughput direct assay, PMID 40015273
- hsp16 (SPBC3E7.02c), heat shock protein Hsp16: target of RNA polymerase II cis-regulatory region sequence-specific DNA binding, high-throughput direct assay, PMID 40015273
- SPOM_SPBC3H7.05C (SPBC3H7.05c), uncharacterized protein: target of RNA polymerase II cis-regulatory region sequence-specific DNA binding, high-throughput direct assay, PMID 40015273
- usp102 (SPBC4B4.07c), U1 snRNP-associated protein Usp102: target of RNA polymerase II cis-regulatory region sequence-specific DNA binding, high-throughput direct assay, PMID 40015273
- ght2 (SPBC4B4.08), plasma membrane glucose/fructose:proton symporter Ght2: target of RNA polymerase II cis-regulatory region sequence-specific DNA binding, high-throughput direct assay, PMID 40015273
- mug147 (SPBC56F2.06), protein mug147: target of RNA polymerase II cis-regulatory region sequence-specific DNA binding, high-throughput direct assay, PMID 40015273
- SPOM_SPBC713.14C (SPBC713.14c), uncharacterized protein: target of RNA polymerase II cis-regulatory region sequence-specific DNA binding, high-throughput direct assay, PMID 40015273
- SPOM_SPBPB21E7.08 (SPBPB21E7.08), pseudo: target of RNA polymerase II cis-regulatory region sequence-specific DNA binding, high-throughput direct assay, PMID 40015273
- SPOM_SPBTRNAGLU.08 (SPBTRNAGLU.08), tRNA-Glu: target of RNA polymerase II cis-regulatory region sequence-specific DNA binding, high-throughput direct assay, PMID 40015273
- meu10 (SPCC1223.12c), GPI-anchored protein Meu10: target of RNA polymerase II cis-regulatory region sequence-specific DNA binding, high-throughput direct assay, PMID 40015273
- cbf12 (SPCC1223.13), DNA-binding transcription factor, CBF1/Su(H)/LAG-1 family Cbf12: target of RNA polymerase II cis-regulatory region sequence-specific DNA binding, high-throughput direct assay, PMID 40015273
- SPOM_SPCC1235.01 (SPCC1235.01), uncharacterized protein: target of RNA polymerase II cis-regulatory region sequence-specific DNA binding, high-throughput direct assay, PMID 40015273
- mug150 (SPCC1322.07c), protein mug150: target of RNA polymerase II cis-regulatory region sequence-specific DNA binding, high-throughput direct assay, PMID 40015273
- srk1 (SPCC1322.08), MAPK-activated protein kinase Srk1: target of RNA polymerase II cis-regulatory region sequence-specific DNA binding, high-throughput direct assay, PMID 40015273
- SPOM_SPCC1529.01 (SPCC1529.01), transporter: target of RNA polymerase II cis-regulatory region sequence-specific DNA binding, high-throughput direct assay, PMID 40015273
- sap1 (SPCC1672.02c), switch-activating protein Sap1: target of RNA polymerase II cis-regulatory region sequence-specific DNA binding, high-throughput direct assay, PMID 40015273
- bfr1 (SPCC18B5.01c), plasma membrane brefeldin A efflux transporter Bfr1: target of RNA polymerase II cis-regulatory region sequence-specific DNA binding, high-throughput direct assay, PMID 40015273
- SPOM_SPCC191.10 (SPCC191.10), uncharacterized protein: target of RNA polymerase II cis-regulatory region sequence-specific DNA binding, high-throughput direct assay, PMID 40015273
- inv1 (SPCC191.11), external invertase, beta-fructofuranosidase Inv1: target of RNA polymerase II cis-regulatory region sequence-specific DNA binding, high-throughput direct assay, PMID 40015273
- SPOM_SPCC417.15 (SPCC417.15), uncharacterized protein: target of RNA polymerase II cis-regulatory region sequence-specific DNA binding, high-throughput direct assay, PMID 40015273
- SPOM_SPCC417.16 (SPCC417.16), NADH:ubiquinone reductase complex subunit: target of RNA polymerase II cis-regulatory region sequence-specific DNA binding, high-throughput direct assay, PMID 40015273
- ght8 (SPCC548.06c), hexose transporter Ght8: target of RNA polymerase II cis-regulatory region sequence-specific DNA binding, high-throughput direct assay, PMID 40015273
- duc1 (SPCC594.01), protein duc1: target of RNA polymerase II cis-regulatory region sequence-specific DNA binding, high-throughput direct assay, PMID 40015273
- SPOM_SPCC794.04C (SPCC794.04c), transporter: target of RNA polymerase II cis-regulatory region sequence-specific DNA binding, high-throughput direct assay, PMID 40015273
- SPOM_SPCC794.16 (SPCC794.16), uncharacterized protein: target of RNA polymerase II cis-regulatory region sequence-specific DNA binding, high-throughput direct assay, PMID 40015273
- smp4 (SPCPB16A4.07), protein Smp4: target of RNA polymerase II cis-regulatory region sequence-specific DNA binding, high-throughput direct assay, PMID 40015273
- SPOM_SPNCRNA.100 (SPNCRNA.100), ncRNA: target of RNA polymerase II cis-regulatory region sequence-specific DNA binding, high-throughput direct assay, PMID 40015273
- SPOM_SPNCRNA.1024 (SPNCRNA.1024), ncRNA: target of RNA polymerase II cis-regulatory region sequence-specific DNA binding, high-throughput direct assay, PMID 40015273
- SPOM_SPNCRNA.1035 (SPNCRNA.1035), ncRNA: target of RNA polymerase II cis-regulatory region sequence-specific DNA binding, high-throughput direct assay, PMID 40015273
- SPOM_SPNCRNA.1048 (SPNCRNA.1048), ncRNA: target of RNA polymerase II cis-regulatory region sequence-specific DNA binding, high-throughput direct assay, PMID 40015273
- SPOM_SPNCRNA.1054 (SPNCRNA.1054), ncRNA: target of RNA polymerase II cis-regulatory region sequence-specific DNA binding, high-throughput direct assay, PMID 40015273
- SPOM_SPNCRNA.1116 (SPNCRNA.1116), ncRNA: target of RNA polymerase II cis-regulatory region sequence-specific DNA binding, high-throughput direct assay, PMID 40015273
- SPOM_SPNCRNA.1120 (SPNCRNA.1120), ncRNA: target of RNA polymerase II cis-regulatory region sequence-specific DNA binding, high-throughput direct assay, PMID 40015273
- SPOM_SPNCRNA.1133 (SPNCRNA.1133), ncRNA: target of RNA polymerase II cis-regulatory region sequence-specific DNA binding, high-throughput direct assay, PMID 40015273
- SPOM_SPNCRNA.1153 (SPNCRNA.1153), ncRNA: target of RNA polymerase II cis-regulatory region sequence-specific DNA binding, high-throughput direct assay, PMID 40015273
- SPOM_SPNCRNA.1165 (SPNCRNA.1165), ncRNA: target of RNA polymerase II cis-regulatory region sequence-specific DNA binding, high-throughput direct assay, PMID 40015273
- SPOM_SPNCRNA.1218 (SPNCRNA.1218), ncRNA: target of RNA polymerase II cis-regulatory region sequence-specific DNA binding, high-throughput direct assay, PMID 40015273
- SPOM_SPNCRNA.1223 (SPNCRNA.1223), ncRNA: target of RNA polymerase II cis-regulatory region sequence-specific DNA binding, high-throughput direct assay, PMID 40015273
- SPOM_SPNCRNA.1305 (SPNCRNA.1305), ncRNA: target of RNA polymerase II cis-regulatory region sequence-specific DNA binding, high-throughput direct assay, PMID 40015273
- SPOM_SPNCRNA.1318 (SPNCRNA.1318), ncRNA: target of RNA polymerase II cis-regulatory region sequence-specific DNA binding, high-throughput direct assay, PMID 40015273
- nam2 (SPNCRNA.1366), ncRNA: target of RNA polymerase II cis-regulatory region sequence-specific DNA binding, high-throughput direct assay, PMID 40015273
- SPOM_SPNCRNA.1367 (SPNCRNA.1367), ncRNA: target of RNA polymerase II cis-regulatory region sequence-specific DNA binding, high-throughput direct assay, PMID 40015273
- SPOM_SPNCRNA.1389 (SPNCRNA.1389), ncRNA: target of RNA polymerase II cis-regulatory region sequence-specific DNA binding, high-throughput direct assay, PMID 40015273
- SPOM_SPNCRNA.1390 (SPNCRNA.1390), ncRNA: target of RNA polymerase II cis-regulatory region sequence-specific DNA binding, high-throughput direct assay, PMID 40015273
- SPOM_SPNCRNA.1395 (SPNCRNA.1395), ncRNA: target of RNA polymerase II cis-regulatory region sequence-specific DNA binding, high-throughput direct assay, PMID 40015273
- SPOM_SPNCRNA.1425 (SPNCRNA.1425), ncRNA: target of RNA polymerase II cis-regulatory region sequence-specific DNA binding, high-throughput direct assay, PMID 40015273
- SPOM_SPNCRNA.1441 (SPNCRNA.1441), ncRNA: target of RNA polymerase II cis-regulatory region sequence-specific DNA binding, high-throughput direct assay, PMID 40015273
- SPOM_SPNCRNA.1443 (SPNCRNA.1443), ncRNA: target of RNA polymerase II cis-regulatory region sequence-specific DNA binding, high-throughput direct assay, PMID 40015273
- SPOM_SPNCRNA.1460 (SPNCRNA.1460), ncRNA: target of RNA polymerase II cis-regulatory region sequence-specific DNA binding, high-throughput direct assay, PMID 40015273
- SPOM_SPNCRNA.1471 (SPNCRNA.1471), ncRNA: target of RNA polymerase II cis-regulatory region sequence-specific DNA binding, high-throughput direct assay, PMID 40015273
- SPOM_SPNCRNA.1480 (SPNCRNA.1480), ncRNA: target of RNA polymerase II cis-regulatory region sequence-specific DNA binding, high-throughput direct assay, PMID 40015273
- SPOM_SPNCRNA.1540 (SPNCRNA.1540), ncRNA: target of RNA polymerase II cis-regulatory region sequence-specific DNA binding, high-throughput direct assay, PMID 40015273
- SPOM_SPNCRNA.1542 (SPNCRNA.1542), ncRNA: target of RNA polymerase II cis-regulatory region sequence-specific DNA binding, high-throughput direct assay, PMID 40015273
- SPOM_SPNCRNA.1571 (SPNCRNA.1571), ncRNA: target of RNA polymerase II cis-regulatory region sequence-specific DNA binding, high-throughput direct assay, PMID 40015273
- SPOM_SPNCRNA.1626 (SPNCRNA.1626), ncRNA: target of RNA polymerase II cis-regulatory region sequence-specific DNA binding, high-throughput direct assay, PMID 40015273
- SPOM_SPNCRNA.1645 (SPNCRNA.1645), ncRNA: target of RNA polymerase II cis-regulatory region sequence-specific DNA binding, high-throughput direct assay, PMID 40015273
- SPOM_SPNCRNA.1665 (SPNCRNA.1665), ncRNA: target of RNA polymerase II cis-regulatory region sequence-specific DNA binding, high-throughput direct assay, PMID 40015273
- SPOM_SPNCRNA.200 (SPNCRNA.200), ncRNA: target of RNA polymerase II cis-regulatory region sequence-specific DNA binding, high-throughput direct assay, PMID 40015273
- SPOM_SPNCRNA.213 (SPNCRNA.213), ncRNA: target of RNA polymerase II cis-regulatory region sequence-specific DNA binding, high-throughput direct assay, PMID 40015273
- SPOM_SPNCRNA.253 (SPNCRNA.253), ncRNA: target of RNA polymerase II cis-regulatory region sequence-specific DNA binding, high-throughput direct assay, PMID 40015273
- SPOM_SPNCRNA.298 (SPNCRNA.298), ncRNA: target of RNA polymerase II cis-regulatory region sequence-specific DNA binding, high-throughput direct assay, PMID 40015273
- prl32 (SPNCRNA.32), ncRNA: target of RNA polymerase II cis-regulatory region sequence-specific DNA binding, high-throughput direct assay, PMID 40015273
- SPOM_SPNCRNA.399 (SPNCRNA.399), ncRNA: target of RNA polymerase II cis-regulatory region sequence-specific DNA binding, high-throughput direct assay, PMID 40015273
- SPOM_SPNCRNA.400 (SPNCRNA.400), ncRNA: target of RNA polymerase II cis-regulatory region sequence-specific DNA binding, high-throughput direct assay, PMID 40015273
- SPOM_SPNCRNA.466 (SPNCRNA.466), ncRNA: target of RNA polymerase II cis-regulatory region sequence-specific DNA binding, high-throughput direct assay, PMID 40015273
- SPOM_SPNCRNA.472 (SPNCRNA.472), ncRNA: target of RNA polymerase II cis-regulatory region sequence-specific DNA binding, high-throughput direct assay, PMID 40015273
- SPOM_SPNCRNA.529 (SPNCRNA.529), ncRNA: target of RNA polymerase II cis-regulatory region sequence-specific DNA binding, high-throughput direct assay, PMID 40015273
- prl53 (SPNCRNA.53), ncRNA: target of RNA polymerase II cis-regulatory region sequence-specific DNA binding, high-throughput direct assay, PMID 40015273
- SPOM_SPNCRNA.540 (SPNCRNA.540), ncRNA: target of RNA polymerase II cis-regulatory region sequence-specific DNA binding, high-throughput direct assay, PMID 40015273
- SPOM_SPNCRNA.571 (SPNCRNA.571), ncRNA: target of RNA polymerase II cis-regulatory region sequence-specific DNA binding, high-throughput direct assay, PMID 40015273
- SPNCRNA.5824: target of RNA polymerase II cis-regulatory region sequence-specific DNA binding, high-throughput direct assay, PMID 40015273
- SPOM_SPNCRNA.603 (SPNCRNA.603), ncRNA: target of RNA polymerase II cis-regulatory region sequence-specific DNA binding, high-throughput direct assay, PMID 40015273
- SPOM_SPNCRNA.626 (SPNCRNA.626), ncRNA: target of RNA polymerase II cis-regulatory region sequence-specific DNA binding, high-throughput direct assay, PMID 40015273
- SPOM_SPNCRNA.628 (SPNCRNA.628), ncRNA: target of RNA polymerase II cis-regulatory region sequence-specific DNA binding, high-throughput direct assay, PMID 40015273
- SPOM_SPNCRNA.651 (SPNCRNA.651), ncRNA: target of RNA polymerase II cis-regulatory region sequence-specific DNA binding, high-throughput direct assay, PMID 40015273
- SPOM_SPNCRNA.679 (SPNCRNA.679), ncRNA: target of RNA polymerase II cis-regulatory region sequence-specific DNA binding, high-throughput direct assay, PMID 40015273
- SPOM_SPNCRNA.728 (SPNCRNA.728), ncRNA: target of RNA polymerase II cis-regulatory region sequence-specific DNA binding, high-throughput direct assay, PMID 40015273
- SPOM_SPNCRNA.801 (SPNCRNA.801), ncRNA: target of RNA polymerase II cis-regulatory region sequence-specific DNA binding, high-throughput direct assay, PMID 40015273
- SPOM_SPNCRNA.857 (SPNCRNA.857), ncRNA: target of RNA polymerase II cis-regulatory region sequence-specific DNA binding, high-throughput direct assay, PMID 40015273
- SPOM_SPNCRNA.872 (SPNCRNA.872), ncRNA: target of RNA polymerase II cis-regulatory region sequence-specific DNA binding, high-throughput direct assay, PMID 40015273
- SPOM_SPNCRNA.873 (SPNCRNA.873), ncRNA: target of RNA polymerase II cis-regulatory region sequence-specific DNA binding, high-throughput direct assay, PMID 40015273
- SPOM_SPNCRNA.909 (SPNCRNA.909), ncRNA: target of RNA polymerase II cis-regulatory region sequence-specific DNA binding, high-throughput direct assay, PMID 40015273
- SPOM_SPNCRNA.910 (SPNCRNA.910), ncRNA: target of RNA polymerase II cis-regulatory region sequence-specific DNA binding, high-throughput direct assay, PMID 40015273
- SPOM_SPNCRNA.917 (SPNCRNA.917), ncRNA: target of RNA polymerase II cis-regulatory region sequence-specific DNA binding, high-throughput direct assay, PMID 40015273
- SPOM_SPNCRNA.92 (SPNCRNA.92), ncRNA: target of RNA polymerase II cis-regulatory region sequence-specific DNA binding, high-throughput direct assay, PMID 40015273
- SPOM_SPNCRNA.93 (SPNCRNA.93), ncRNA: target of RNA polymerase II cis-regulatory region sequence-specific DNA binding, high-throughput direct assay, PMID 40015273
- SPOM_SPNCRNA.954 (SPNCRNA.954), ncRNA: target of RNA polymerase II cis-regulatory region sequence-specific DNA binding, high-throughput direct assay, PMID 40015273
- SPOM_SPNCRNA.963 (SPNCRNA.963), ncRNA: target of RNA polymerase II cis-regulatory region sequence-specific DNA binding, high-throughput direct assay, PMID 40015273
- SPOM_SPNCRNA.989 (SPNCRNA.989), ncRNA: target of RNA polymerase II cis-regulatory region sequence-specific DNA binding, high-throughput direct assay, PMID 40015273
- SPOM_SPNCRNA.990 (SPNCRNA.990), ncRNA: target of RNA polymerase II cis-regulatory region sequence-specific DNA binding, high-throughput direct assay, PMID 40015273
- SPOM_SPNCRNA.995 (SPNCRNA.995), ncRNA: target of RNA polymerase II cis-regulatory region sequence-specific DNA binding, high-throughput direct assay, PMID 40015273
- SPOM_SPNCRNA.996 (SPNCRNA.996), ncRNA: target of RNA polymerase II cis-regulatory region sequence-specific DNA binding, high-throughput direct assay, PMID 40015273

Regulon: adn3 regulon
Regulator gene: SPCC1494.10, transcription factor Adn3
